# C-type lectin superfamily 17 member A
KEGG ortholog K17513
Symbol: CLEC17A

Functional classification:
KEGG Orthology (KO) > Brite Hierarchies > Protein families: signaling and cellular processes > Lectins
Lectins > C-Type lectins > Asialoglycoprotein and DC receptors

Genes in model organisms:
Homo sapiens (human): CLEC17A

References:
Koh G et al. Integrative analysis workflow for the structural and functional classification of C-type lectins. BMC Bioinformatics 12 Suppl 14:S5 (2011) doi:10.1186/1471-2105-12-S14-S5
Graham SA et al. Prolectin, a glycan-binding receptor on dividing B cells in germinal centers. J Biol Chem 284:18537-44 (2009) doi:10.1074/jbc.M109.012807
